Schematic depicting signaling pathway networks of Wip1 and other relative proteins
Phosphatase Wip1 in Immunity: An Overview and Update. Xiao-Fei Shen, et al. Front Immunol. 2017;8:8. PMC5239779, F2

Text mining of the figure suggests these Homo sapiens genes: MTOR, MAPK14, TP53, NFKB1, ATM, MAPK12, PPM1D, MAPK13, MAPK11
